A KEGG ortholog group

Reactions catalysed:
(2S)-2,3-Dihydroxypropane-1-sulfonate <=> Hydroxyacetone + Sulfite (R12764)

Pathways:
Sulfoquinovose metabolism (map00566)

This ortholog is (2S)-3-sulfopropanediol sulfolyase activating enzyme.
KEGG ortholog K25265
Symbol: hpsH

Cross-references:
COG: COG1180

References:
Liu J et al. Two radical-dependent mechanisms for anaerobic degradation of the globally abundant organosulfur compound dihydroxypropanesulfonate. Proc Natl Acad Sci U S A 117:15599-15608 (2020) PMID:32571930
